Organism: Nicotiana tomentosiformis (Tobacco)

Sub-pathway: malonyl-CoA from acetyl-CoA
Step 1 of 1: Acetyl-coenzyme A carboxylase carboxyl transferase subunit beta, chloroplastic, gene accD, UniProt Q33C25, EC 2.1.3.15
  N(6)-carboxybiotinyl-L-lysyl-[protein] + acetyl-CoA = N(6)-biotinyl-L-lysyl-[protein] + malonyl-CoA [RHEA:54728]
  Cofactors: Zn(2+)
  Location: Plastid, chloroplast stroma
  Evidence for the pathway: by sequence model

Pathway: malonyl-CoA biosynthesis (lipid metabolism) in Nicotiana tomentosiformis (Tobacco).
